Phrymarolin I
KEGG compound C10737

## Properties
- Formula: C24H24O11
- Exact mass: 488.1319
- Mol weight: 488.44

## Classification
- Phytochemical compounds > Phenylpropanoids > Lignans > Lignans
- Natural toxins > Phytotoxins > Others > Others

## Cross-references
- CAS: 38303-95-6
- PubChem: 12920
- ChEBI: 8173
- KNApSAcK: C00002617
- J-GLOBAL: J2.783.594E
